Caption: AMPK controls the main metabolic pathways in PCa cells. PCa cells are characterized by exacerbation of lipogenesis associated with hyperactivation of the mTOR pathway. Physiological and pharmacological activation of AMPK by LKB1/CaMKK and AMPK activators, respectively, can inhibit these pathways by direct phosphorylation of key lipogenic enzymes (ACC, in particular isoform 1, HMG-CoA reductase) and key kinases (the complex TSC1/TSC2 and the mTOR-associated factor Raptor) or by regulating transcription through SREBP1c. Black and red arrows indicate activation and inhibition, respectively. Tumour suppressor genes are represented in violet boxes. AMPK, AMP-activated protein kinase; CaMKK, calmodulin-dependent protein kinase kinase; SREBP1c, sterol regulatory element binding protein-1c; ACLY, ATP citrate lyase; ACC, acetyl-CoA carboxylase; FASN, fatty acid synthase; HMG-CoA reductase, 3-hydroxy-3-methyl-glutaryl-CoA reductase; MAPK, mitogen-activated protein kinase; PI3K, phosphatidylinositol-3-kinase; PTEN, phosphatase and tensin homologue; TSC2/TSC1, tuberous sclerosis complex 1/2; RHEB, Ras homologue enriched in brain; mTOR, mammalian target of rapamycin; 4EBP1, 4E-binding protein 1; S6K1, S6 kinase 1; eiF4E, eukaryotic translation initiation factor 4E.
Paper: Metabolic alterations and targeted therapies in prostate cancer. Richard Flavin, et al. J Pathol. ;223(2):283-294. PMC3197856, F1
Pathway figure: AMPK controls the main metabolic pathways in PCa cells
